Ortholog: sucrose:sucrose fructosyltransferase
KEGG ortholog K21351
Symbol: SST
EC: 2.4.1.99

Reactions catalysed
* 2 Sucrose <=> 1-Kestose + D-Glucose (R06135)

Functional classification
* KEGG Orthology (KO) > Not Included in Pathway or Brite > Unclassified: metabolism > Enzymes with EC numbers
* Enzymes > 2. Transferases > 2.4  Glycosyltransferases > 2.4.1  Hexosyltransferases > 2.4.1.99  sucrose:sucrose fructosyltransferase
* Glycosyltransferase reactions [br08203.html] > Other reactions

Genes in model organisms
* Oryza sativa japonica (Japanese rice): 4328018

Cross-references
* GO: 0050306
* CAZy: GH32

References
* Luscher M et al. Cloning and functional analysis of sucrose:sucrose 1-fructosyltransferase from tall fescue. Plant Physiol 124:1217-28 (2000) doi:10.1104/pp.124.3.1217
